Curated chemical-gene interactions, Comparative Toxicogenomics Database
Organism: organism not stated

Interactions in context:
- the compound binds to and results in decreased activity of HTR6 protein (PMID 22029285)

Compound: (2-(6-fluoro-1H-indol-3-yl)-ethyl)-(3-(2,2,3,3-tetrafluoropropoxy)benzyl)amine (MeSH C568612)
